conserved hypothetical protein (PA1357)

Organism: Pseudomonas aeruginosa PAO1
Location: Cytoplasmic
Specific function: aminoacyl-tRNA editing activity